MNXR99064: coenzyme F430 precursor synthase 2 (reduction)

Reaction: NADH (MNXM10) + Coenzyme F390 precursor 1 (MNXM7194) = Coenzyme F430 precursor 2 (MNXM7195) + NAD(+) (MNXM8)
Not balanced or not checked.
Compounds:
- NADH (MNXM10; chebi:57945), C21H27N7O14P2, charge -2, SMILES NC(=O)C1=CN([C@@H]2O[C@H](COP(=O)([O-])OP(=O)([O-])OC[C@H]3O[C@@H](N4C=NC5=C4N=CN=C5N)[C@H](O)[C@@H]3O)[C@@H](O)[C@H]2O)C=CC1
- Coenzyme F390 precursor 1 (MNXM7194; biggM:f430p1)
- Coenzyme F430 precursor 2 (MNXM7195; biggM:f430p2)
- NAD(+) (MNXM8; chebi:57540), C21H26N7O14P2, charge -1, SMILES NC(=O)C1=CC=C[N+]([C@@H]2O[C@H](COP(=O)([O-])OP(=O)([O-])OC[C@H]3O[C@@H](N4C=NC5=C4N=CN=C5N)[C@H](O)[C@@H]3O)[C@@H](O)[C@H]2O)=C1

The same reaction in each source database:
- BiGG F430S2: Nicotinamide adenine dinucleotide + Coenzyme F430 precursor 2 = 2 H+ + Nicotinamide adenine dinucleotide - reduced + Coenzyme F390 precursor 1
- ModelSEED rxn10509 (coenzyme F430 precursor synthase 2 (reduction); F430S2): NADH + 2 H+ + coenzyme F390 precursor 1 = NAD + coenzyme F430 precursor 2
